Pathway figure: DEGs in p53 signaling pathway Up-regulated and down-regulated genes are color-coded in red and green, respectively
Paper: PMC5054714
Text mining of the figure suggests these Homo sapiens genes: CDK2, UST, ATR, BAD, PTEN
